MED21: pathway-derived functional interactions
Reactome functional interaction network. Organism: Homo sapiens.

MED21 acts on and is inhibited (-) by [activation, inhibition] TGFB1, TNF, WNT1, WNT10B.
MED21 inhibits (-) and is acted on by [activation, inhibition, same reaction] CEBPA.
MED21 is functionally linked, without direction, to [same complex, same reaction, shared input] CREBBP, HELZ2, NCOA1, NCOA2, RXRA.
MED21 is functionally linked, without direction, to [same complex, same reaction] MED1.
MED21 is functionally linked, without direction, to [same complex, shared input] EP300, FAM120B, NCOA3, PPARG, PPARGC1A, THRAP3.
MED21 is functionally linked, without direction, to [same complex] CCNC, CDK19, CDK8, MED10, MED11, MED12, MED13, MED13L, MED14, MED15, MED16, MED17, MED18, MED19, MED20, MED22, MED23, MED24, MED25, MED26, MED27, MED28, MED29, MED30, MED31, MED4, MED6, MED7, MED8, MED9.
MED21 is functionally linked, without direction, to [same reaction] CARM1, CCND3, CDK4, CEBPB, CHD9, EBF1, NCOA6, PPARA, SMARCD3, TBL1X, TBL1XR1, TGS1.
MED21 is functionally linked, without direction, to [shared input] FABP4, HDAC3, NCOR1, NCOR2.